HCAR1 (G protein-coupled receptor 81)
Signalling relations curated in SPIKE. Organism: Homo sapiens.

- Member of: Rhodopsin-delta (family)